SynGO synapse annotation of Chrna7
GO-CAM causal activity model. Organism: Rattus norvegicus.
Rationale: Detection of nAchRs subunits in sub synaptic fractions of rodent striatal synaptosomes with Western Blot 22/11/2017 Pim - The authors mention enrichment of AZ, but I allow annotation to the less specific term presynaptic membrane to reflect the dirty nature of the preparation. - Based on the known transmembrane topology of the protein, the "integral component of ... membrane" term was chosen.. Experimental description: The animals used in this work were male Wistar rats (10-14 weeks old) and male C57BL/6 mice (10-12 weeks old) obtained from Charles River (Barcelona, Spain).

Annotated activities:
1. activity of Chrna7 [cell fractionation, immunodetection assay, qualitative western immunoblotting: PMID 24607281]
   occurs in: presynaptic membrane (part of striatum) [PMID 24607281]

Gene products: Chrna7